Organism: Homo sapiens
Source: DisGeNet, disease

Members (114):
1. ABL1, ACE, APC, APOA1, APOE, ARID1A, AZGP1, BCL2, BIRC5, CA1, CA2, CASP8, CCN2, CCND1, CDKN1C, CDKN2A, CEACAM1, CKB, CTNNB1, CXCL8, CYP19A1, CYP26A1, CYP2A6, CYP2E1, CYP7B1, DAPK1, DDR1, DNMT1, EEF2, EFEMP1, EGF, EGFR, ENO1, ERBB2, ESR1, ESR2, FAT4, FGF9, GAGE1, GAST, GHRL, GKN1, GMPR2, GPX3, GRB7, HOXA10, HRH4, HSPA8, HSPD1, ID3
2. IFNA13, IL1B, KCNQ1, KDR, KMT2A, KMT2C, KRAS, KRT20, KRT8, MET, MKI67, MMP14, MPP1, MSLN, MTOR, MUC2, MYC, NCOA3, NFKB1, NOS3, NPPA, NR1I2, OGG1, PAWR, PCNA, PGAM1, PGR, PHB1, PIK3CA, PLAU, PLCE1, PPARG, PRKD1, PRL, PTEN, PTGER1, PTGS2, PTPN11, PYCARD, RAMP2, RARB, RASSF1, ROBO1, RUNX3, SELENBP1, SERPINA1, SMARCC1, SOD2, SPP1, STAT3
3. STAT5A, STK11, SYCP1, TCF7L2, TGFB1, TNF, TNFRSF10A, TP53, TP63, TPM3, TYRP1, UGT2B17, VEGFA, VTI1A

Category: Carcinoma, Cribriform